CTP biosynthesis via de novo pathway in Shewanella oneidensis (strain ATCC 700550 / JCM 31522 / CIP 106686 / LMG 19005 / NCIMB 14063 / MR-1)

Class: Pyrimidine metabolism

Sub-pathway: UDP from UMP (UMPK route)
Step 1 of 1: Uridylate kinase, gene pyrH (SO_1631), UniProt Q8EGH3, EC 2.7.4.22
  UMP + ATP = UDP + ADP [RHEA:24400]
  Regulation: Allosterically activated by GTP. Inhibited by UTP.
  Location: Cytoplasm
  Evidence for the pathway: by sequence model

Sub-pathway: CTP from UDP
Step 2 of 2: CTP synthase, gene pyrG (SO_3441), UniProt Q8EBQ9, EC 6.3.4.2
  UTP + L-glutamine + ATP + H2O = CTP + L-glutamate + ADP + phosphate + 2 H(+) [RHEA:26426]
  L-glutamine + H2O = L-glutamate + NH4(+) [RHEA:15889]
  UTP + NH4(+) + ATP = CTP + ADP + phosphate + 2 H(+) [RHEA:16597]
  Regulation: Allosterically activated by GTP, when glutamine is the substrate; GTP has no effect on the reaction when ammonia is the substrate. The allosteric effector GTP functions by stabilizing the protein conformation that binds the tetrahedral intermediate(s) formed during glutamine hydrolysis. Inhibited by the product CTP, via allosteric rather than competitive inhibition.
  Evidence for the pathway: by sequence model
